ITIH2 (inter-alpha (globulin) inhibitor H2)
Signalling relations curated in SPIKE. Organism: Homo sapiens.

- Interacts with: ATP5F1C (IP) [PMID 16169070]